Relations of Homo sapiens MROH2A in Comparative Toxicogenomics Database, through Pathway Commons

MROH2A is affected by N(alpha)-methyl-L-tryptophan [PMID 31054353]; aristolochic acid A [PMID 33212167]; benzo[a]pyrene [PMID 32234424]; permethrin [PMID 37047231]; tris(2-butoxyethyl) phosphate [PMID 29024780].